EC 1.13.11.72: 2-hydroxyethylphosphonate dioxygenase (BRENDA)
Synonyms: HEPD, PhdP, phpD
KEGG pathways: Biosynthesis of secondary metabolites; Phosphonate and phosphinate metabolism
MetaCyc pathways: methylphosphonate degradation III; phosalacine biosynthesis; phosphinothricin tripeptide biosynthesis

Peck, S.C.; Cooke, H.A.; Cicchillo, R.M.; Malova, P.; Hammerschmidt, F.; Nair, S.K.; van der Donk, W.A. Mechanism and substrate recognition of 2-hydroxyethylphosphonate dioxygenase (2011), Biochemistry, 50, 6598-6605.
Organisms: Streptomyces viridochromogenes
Protein: hepD (Q5IW40)
Substrates and products: 2-hydroxyethylphosphonate + O2 -> hydroxymethylphosphonate + formate; proper binding of 2-hydroxyethylphosphonate is important for O2 activation and the enzyme uses a compulsory binding order with 2-hydroxyethylphosphonate binding before O2. In the mechanism, a hydroperoxylation process is followed by a Criegee rearrangement and hydrolysis to form hydroxymethylphosphonate. Thereafter, the P-C bond in the product can be transiently broken, generating phosphite and formaldehyde in the active site of the enzyme. If the formaldehyde is able to rotate along the C=O bond, then phosphite can attack either face of the carbonyl group resulting in a loss of stereochemistry
KM: 0.0098 mM for 2-hydroxyethylphosphonate (wild-type, pH 7.5, 20°C); 0.033 mM for O2 (wild-type, pH 7.5, 20°C); 0.06 mM for 2-hydroxyethylphosphonate (mutant R90K, pH 7.5, 20°C); 0.1 mM for O2 (mutant R90K, pH 7.5, 20°C); 0.69 mM for 2-hydroxyethylphosphonate (mutant R90A, pH 7.5, 20°C); 0.8 mM for 2-hydroxyethylphosphonate (mutant Y98F, pH 7.5, 20°C)
kcat: 0.35 s-1 for 2-hydroxyethylphosphonate (wild-type, pH 7.5, 20°C); 0.81 s-1 for 2-hydroxyethylphosphonate (mutant R90K, pH 7.5, 20°C)
kcat/KM: 0.1 mM-1 s-1 for O2 (mutant R90A, pH 7.5, 20°C); 0.74 mM-1 s-1 for O2 (mutant Y98F, pH 7.5, 20°C); 8.1 mM-1 s-1 for O2 (mutant R90K, pH 7.5, 20°C); 11 mM-1 s-1 for O2 (wild-type, pH 7.5, 20°C); 13 mM-1 s-1 for 2-hydroxyethylphosphonate (mutant R90K, pH 7.5, 20°C); 36 mM-1 s-1 for 2-hydroxyethylphosphonate (wild-type, pH 7.5, 20°C)
Variants: K16A (loss of enzymic activity); R90A (large decrease in ratio kcat/Km, mutant cannot be saturated in O2); R90K (slight decrease in ratio kcat/Km); Y98F (large decrease in ratio kcat/Km, mutant cannot be saturated in O2. Mutant produces methylphosphonate as a minor side product)

Whitteck, J.T.; Cicchillo, R.M.; van der Donk, W.A. Hydroperoxylation by hydroxyethylphosphonate dioxygenase (2009), J. Am. Chem. Soc., 131, 16225-16232.
Organisms: Streptomyces viridochromogenes
Protein: hepD (Q5IW40)
Substrates and products: (2R)-hydroxypropylphosphonate + O2 -> 2-oxopropylphosphonate + hydroxymethylphosphonate + acetate (product: substrate partitions between conversion to 2-oxopropylphosphonate and hydroxymethylphosphonate); 1-hydroxy-2,2,2-trifluoroethylphosphonate + O2 -> trifluoroacetylphosphonate; 1-hydroxyethylphosphonate + O2 -> acetylphosphate; 2-hydroxyethylphosphonate + O2 -> hydroxymethylphosphonate + formate; hydroxymethylphosphonate + O2 -> phosphate + formate; results provide strong support for a mechanism that proceeds by hydroperoxylation followed by a Criegee rearrangement with a phosphorus-based migrating group and requires that the O-O bond of molecular oxygen is not cleaved prior to substrate activation. No substrate: O-formyl-hydroxymethylphosphonate, (2S)-hydroxypropylphosphonate
Inhibitors (-): Acetylphosphate
Names used: PhdP

Hirao, H.; Morokuma, K. Ferric superoxide and ferric hydroxide are used in the catalytic mechanism of hydroxyethylphosphonate dioxygenase: a density functional theory investigation (2010), J. Am. Chem. Soc., 132, 17901-17909.
Organisms: Streptomyces viridochromogenes
Protein: hepD (Q5IW40)
Substrates and products: reaction starts with H-abstraction from the C2 position of 2-hydroxyethylphosphonate by a ferric superoxide-type intermediate. The resultant Fe(II)-OOH intermediate may follow either a hydroperoxylation or hydroxylation pathway, the former process being energetically more favorable. In the hydroperoxylation pathway, a ferrous-alkylhydroperoxo intermediate is formed, and then its O-O bond is homolytically cleaved to yield a complex of ferric hydroxide with a gem-diol radical. Subsequent C-C bond cleavage within the gem-diol leads to formation of an R-CH2 radical species and one of the two products, i.e., formic acid. The R-CH2 radical then intramolecularly forms a C-O bond with the ferric hydroxide to provide the other product, hydroxymethylphosphonate. The overall reaction pathway requires ferric superoxide and ferric hydroxide intermediates
Metals and ions: Iron (the overall reaction pathway requires ferric superoxide and ferric hydroxide intermediates)

Whitteck, J.T.; Malova, P.; Peck, S.C.; Cicchillo, R.M.; Hammerschmidt, F.; van der Donk, W.A. On the stereochemistry of 2-hydroxyethylphosphonate dioxygenase (2011), J. Am. Chem. Soc., 133, 4236-4239.
Organisms: Streptomyces viridochromogenes
Protein: hepD (Q5IW40)
Substrates and products: (R)-2-hydroxyethylphosphonate + O2 -> hydroxymethylphosphonate + formate (product: product is almost racemic); (S)-2-hydroxyethylphosphonate + O2 -> hydroxymethylphosphonate + formate (product: product is almost racemic); 2-hydroxyethylphosphonate + O2 -> hydroxymethylphosphonate + formate (mechanism involves removal of the pro-S hydrogen at C2 and the loss of stereochemical information at C1. Thus, the hydroperoxylation mechanism, previously proposed as the product of a Criegee rearrangement, cannot be operational for conversion of 2-hydroxyethylphosphonate)

Du, L.; Gao, J.; Liu, Y.; Liu, C. Water-dependent reaction pathways: an essential factor for the catalysis in HEPD enzyme (2012), J. Phys. Chem. B, 116, 11837-11844.
Organisms: Streptomyces viridochromogenes
Protein: hepD (Q5IW40)
Substrates and products: 2-hydroxyethylphosphonate + O2 -> hydroxymethylphosphonate + formate (catalytic cycle is based on concatenated bifurcations. The first bifurcation is based on the abstraction of hydrogen atoms from the substrate, which leads to a distal or proximal hydroperoxo species Fe-OOH or Fe-(OH)O. The second and the third bifurcations refer to the carbon-carbon bond cleavage reaction achieved through a tridentate intermediate, or employing a proton-shuttle assisted mechanism, in which the residue Glu176 or the FeIV O group serves as a general base. The reaction directions seem to be tunable and show significant environment dependence); 2-hydroxyethylphosphonate + O2 -> hydroxymethylphosphonate + formate (in the reaction mechanism water molecules serve as an oxygen source in the generation of mononuclear nonheme iron oxo complexes, taking part in the catalytic cycle before the carbon-carbon bond cleavage process. After the dioxygen is bound to the iron center, the dioxygen-bound species Fe-O2 is generated. The abstraction of hydrogen atom from the substrate leads to a distal or proximal hydroperoxo species Fe(III)-OOH. This is the rate-limiting step, which has an energy barrier of 21 and 18 kcal/mol for distal and proximal H-abstraction processes, respectively. The second step is the cleavage of the O-O bond, and the carbon-carbon bond is broken subsequently. In this step, a tridentate binding species and a Fe(IV) sigmaO species are important intermediates to break the carbon-carbon bond. In the third step, the formic acid and the intermediate CH2PO2(OH)- radical are generated. Finally, 2-hydroxyethylphosphonate is converted to hydroxymethylphosphonate, and the formate or formic acid is formed)

Cicchillo, R.M.; Zhang, H.; Blodgett, J.A.; Whitteck, J.T.; Li, G.; Nair, S.K.; van der Donk, W.A.; Metcalf, W.W. An unusual carbon-carbon bond cleavage reaction during phosphinothricin biosynthesis (2009), Nature, 459, 871-874.
Organisms: Streptomyces viridochromogenes
Protein: hepD (Q5IW40)
Substrates and products: 2-hydroxyethylphosphonate + O2 -> hydroxymethylphosphonate + formate (product: all four electrons required for reduction of O2 are provided by the substrate. Occurence of an intermediate species in which oxygen derived from O2 exchanges with water)
Cofactors: no cofactors required
Metals and ions: Iron (mononuclear non-haem iron(II)-dependent enzyme)
Crystal structure: to 1.8 A resolution. The overall structure consists of imperfect tandem repeats of a bi-domain architecture. Each of the repeats is composed of an all-alpha-helical domain linked to a beta-barrel fold characteristic of the cupin superfamily. A Cd(II) ion is situated at the base of the active site and is coordinated by residues His 129, Glu 176 and His 182
Cloning: expression in Escherichia coli

Peck, S.C.; Chekan, J.R.; Ulrich, E.C.; Nair, S.K.; van der Donk, W.A. A common late-stage intermediate in catalysis by 2-hydroxyethyl-phosphonate dioxygenase and methylphosphonate synthase (2015), J. Am. Chem. Soc., 137, 3217-3220 .
Organisms: Streptomyces viridochromogenes, Streptomyces viridochromogenes DSM 40736
Protein: hepD (Q5IW40) [Streptomyces viridochromogenes, Streptomyces viridochromogenes DSM 40736]
Reaction and mechanism: 2-hydroxyethylphosphonate + O2 = hydroxymethylphosphonate + formate (catalytic mechanism) [Streptomyces viridochromogenes]
Natural substrates and products: 2-hydroxyethylphosphonate + O2 -> hydroxymethylphosphonate + formate [Streptomyces viridochromogenes, Streptomyces viridochromogenes DSM 40736]
Metals and ions: Fe2+ (a non-heme iron oxygenase, Fe2+ is required for catalysis) [Streptomyces viridochromogenes]
KM: steady-state Michaelis-Menten kinetics of wild-type enzyme and mutant E176H [Streptomyces viridochromogenes]
Function: evolution (2-hydroxyethylphosphonate dioxygenase (HEPD) and methylphosphonate synthase (MPnS) are non-heme iron oxygenases that both catalyze the carbon-carbon bond cleavage of 2-hydroxyethylphosphonate but generate different products. Both HEPD and MPnS generate a methylphosphonate radical. Substrate labeling experiments lead to a mechanistic hypothesis in which the fate of a common intermediate determines product identity, overview. Primary sequences and homology modeling suggest that the architectures of the active sites of HEPD and MPnS are similar) [Streptomyces viridochromogenes]
Variants: E176H (site-directed mutagenesis, the mutant is bifunctional exhibiting the activity of both 2-hydroxyethylphosphonate dioxygenase (HEPD) and methylphosphonate synthase (MPnS, EC 1.13.11.73). The product distribution of the mutant is sensitive to a substrate isotope effect, consistent with an isotope-sensitive branching mechanism involving a common intermediate. The introduced histidine does not coordinate the active site metal, unlike the iron-binding glutamate it replaces. More HEPD activity is observed when the reaction is carried out with (R)-2-[2-2H1]-hydroxyethylphosphonate) [Streptomyces viridochromogenes]
Crystal structure: purified recombinant enzyme mutant E176H, X-ray diffraction structure determination and analysis at 1.75 A resolution [Streptomyces viridochromogenes]
Cloning: recombinant expression of wild-type and mutant enzymes in Escherichia coli [Streptomyces viridochromogenes]
Purification: recombinant wild-type and mutant enzymes from Escherichia coli [Streptomyces viridochromogenes]
Names used: HEPD [Streptomyces viridochromogenes]

Peck, S.C.; Wang, C.; Dassama, L.M.; Zhang, B.; Guo, Y.; Rajakovich, L.J.; Bollinger, J.M.; Krebs, C.; van der Donk, W.A. O-H activation by an unexpected ferryl intermediate during catalysis by 2-hydroxyethylphosphonate dioxygenase (2017), J. Am. Chem. Soc., 139, 2045-2052 .
Organisms: Streptomyces viridochromogenes, Streptomyces viridochromogenes DSM 40736
Protein: hepD (Q5IW40) [Streptomyces viridochromogenes, Streptomyces viridochromogenes DSM 40736]
Reaction and mechanism: 2-hydroxyethylphosphonate + O2 = hydroxymethylphosphonate + formate (the reaction proceeds via a transient iron(IV)-oxo (ferryl) complex, a mechanism that involves activation of an O-H bond by the ferryl complex is proposed. The isotope-sensitive C-H-cleavage step is not primarily rate-limiting for the overall catalytic cycle. The reaction does exhibit a significant 2H-kinetic isotope effect on kcat/Km for O2, which implies reversible formation of the C-H-cleaving intermediate) [Streptomyces viridochromogenes]
Natural substrates and products: 2-hydroxyethylphosphonate + O2 -> hydroxymethylphosphonate + formate [Streptomyces viridochromogenes, Streptomyces viridochromogenes DSM 40736]
Substrates and products: 2-hydroxyethylphosphonate + O2 -> hydroxymethylphosphonate + formate (the reaction proceeds via a transient iron(IV)-oxo (ferryl) complex, the mechanism involves activation of an O-H bond by the ferryl complex. Maximal accumulation of the intermediate requires both the presence of deuterium in the substrate and, importantly, the use of 2H2O as solvent) [Streptomyces viridochromogenes, Streptomyces viridochromogenes DSM 40736]
Metals and ions: Fe2+ (required for catalysis, the mechanism involves activation of an O-H bond by the ferryl complex) [Streptomyces viridochromogenes]
KM: stopped-flow and multi-turnover steady-state kinetics [Streptomyces viridochromogenes]
Function: physiological function (2-hydroxyethylphosphonate dioxygenase (HEPD) cleaves the C1-C2 bond of its substrate to afford hydroxymethylphosphonate on the biosynthetic pathway to the commercial herbicide phosphinothricin) [Streptomyces viridochromogenes]
Variants: E176A (site-directed mutagenesis, the mutant enzyme shows similar activity as the wild-type enzyme. Like the wild-type enzyme, the mutant HEPD-E176A produces hydroxymethylphosphonate and formate as its only detectable products upon incubation with Fe(II), hydroxyethylphosphonate, and O2) [Streptomyces viridochromogenes]
Subunits: x * 30000, recombinant enzyme, SDS-PAGE [Streptomyces viridochromogenes]
Cloning: recombinant expression of wild-type and mutant enzymes in Escherichia coli [Streptomyces viridochromogenes]
Purification: recombinant wild-type and mutant enzymes from Escherichia coli [Streptomyces viridochromogenes]
Names used: HEPD [Streptomyces viridochromogenes]

Peck, S.C.; van der Donk, W.A. Go it alone four-electron oxidations by mononuclear non-heme iron enzymes (2017), J. Biol. Inorg. Chem., 22, 381-394 .
Organisms: Streptomyces viridochromogenes, Streptomyces viridochromogenes DSM 40736
Protein: hepD (Q5IW40) [Streptomyces viridochromogenes, Streptomyces viridochromogenes DSM 40736]
Reaction and mechanism: 2-hydroxyethylphosphonate + O2 = hydroxymethylphosphonate + formate (initial substrate oxidation by a ferric-superoxo-intermediate and a second oxidation by a ferryl species, catalytic mechanism, detailed overview) [Streptomyces viridochromogenes]
Natural substrates and products: 2-hydroxyethylphosphonate + O2 => hydroxymethylphosphonate + formate [Streptomyces viridochromogenes, Streptomyces viridochromogenes DSM 40736]
Substrates and products: 2-hydroxyethylphosphonate + O2 => hydroxymethylphosphonate + formate (an irreversible step involving O2) [Streptomyces viridochromogenes, Streptomyces viridochromogenes DSM 40736]; HEPD oxidizes a relatively unactivated substrate that cannot easily facilitate O2 activation. 2-Hydroxyethylphosphonate does not contain a thiol group that upon binding to the iron can activate it for catalysis, nor does it contain an 2-oxo acid functionality [Streptomyces viridochromogenes, Streptomyces viridochromogenes DSM 40736]
Metals and ions: Fe2+ (a mononuclear non-heme iron-dependent enzyme) [Streptomyces viridochromogenes]
Function: evolution (one group of mononuclear non-heme iron-dependent enzymes includes 2-hydroxyethylphosphonate dioxygenase (HEPD) and methylphosphonate synthase (MPnS, EC 1.13.11.73) that both carry out the oxidative cleavage of the carbon-carbon bond of 2-hydroxyethylphosphonate but generate different products. Common properties include the initial substrate oxidation by a ferric-superoxo-intermediate and a second oxidation by a ferryl species. Sequence homology between HEPD and MPnS combined with identical requirements for catalysis suggests a consensus mechanism in which product identity is determined by branching at an intermediate in the catalytic cycle) [Streptomyces viridochromogenes]; the active site metal is coordinated by 2-His-1-Glu on one face of a pseudooctrahedron [Streptomyces viridochromogenes]
Crystal structure: in vitro reconstitution of activity and determination of the crystal structure of Cd2+-substituted PhpD in complex with the 2-hydroxyethylphosphonate substrate [Streptomyces viridochromogenes]
Names used: HEPD [Streptomyces viridochromogenes]; phpD [Streptomyces viridochromogenes]

Li, Y.; Wang, X.; Zhang, R.; Wang, J.; Yang, Z.; Du, L.; Tang, X.; Zhang, Q.; Wang, W. Computational evidence for the enzymatic transformation of 2-hydroxypropylphosphonate to methylphosphonate (2018), ACS Earth Space Chem., 2, 888-894 .
Organisms: Streptomyces viridochromogenes, Streptomyces viridochromogenes DSM 40736
Protein: hepD (Q5IW40) [Streptomyces viridochromogenes, Streptomyces viridochromogenes DSM 40736]
Natural substrates and products: 2-hydroxyethylphosphonate + O2 -> hydroxymethylphosphonate + formate [Streptomyces viridochromogenes, Streptomyces viridochromogenes DSM 40736]
Variants: E176H (the mutant catalyzes the transformation of 2-hydroxypropylphosphonate to methylphosphonate) [Streptomyces viridochromogenes]
Names used: HEPD [Streptomyces viridochromogenes]